Relations of Homo sapiens quinone in HumanCyc, through Pathway Commons
These relations were computed from reaction records, so a cited paper may support only one of the underlying steps.

quinone is used to produce N-ribosylnicotinamide [PMID 1351198, 8985016, 9367528, 10945627, 15350128, 15492766 and 3 more]; hydroquinone [PMID 1351198, 8985016, 9367528, 10945627, 15350128, 15492766 and 3 more]; semiquinone.
quinone reacts with 1-(beta-D-ribofuranosyl)-1,4-dihydronicotinamide [PMID 1351198, 8985016, 9367528, 10945627, 15350128, 15492766 and 3 more].